Organism: Paenarthrobacter aurescens (strain TC1)

Sub-pathway: L-histidine from 5-phospho-alpha-D-ribose 1-diphosphate
Step 1 of 9: ATP phosphoribosyltransferase, gene hisG (AAur_1831), UniProt A1R5S0, EC 2.4.2.17
  1-(5-phospho-beta-D-ribosyl)-ATP + diphosphate = 5-phospho-alpha-D-ribose 1-diphosphate + ATP [RHEA:18473]
  Cofactors: Mg(2+)
  Regulation: Feedback inhibited by histidine.
  Location: Cytoplasm
  Evidence for the pathway: by sequence model
Step 2 of 9: Phosphoribosyl-ATP pyrophosphatase, gene hisE (AAur_1830), UniProt A1R5R9, EC 3.6.1.31
  1-(5-phospho-beta-D-ribosyl)-ATP + H2O = 1-(5-phospho-beta-D-ribosyl)-5'-AMP + diphosphate + H(+) [RHEA:22828]
  Location: Cytoplasm
  Evidence for the pathway: by sequence model
Step 3 of 9: Phosphoribosyl-AMP cyclohydrolase, gene hisI (AAur_1834), UniProt A1R5S3, EC 3.5.4.19
  1-(5-phospho-beta-D-ribosyl)-5'-AMP + H2O = 1-(5-phospho-beta-D-ribosyl)-5-[(5-phospho-beta-D-ribosylamino)methylideneamino]imidazole-4-carboxamide [RHEA:20049]
  Cofactors: Mg(2+), Zn(2+)
  Location: Cytoplasm
  Evidence for the pathway: by sequence model
Step 4 of 9: 1-(5-phosphoribosyl)-5-[(5-phosphoribosylamino)methylideneamino] imidazole-4-carboxamide isomerase, gene hisA (AAur_1608), UniProt A1R562, EC 5.3.1.16
  1-(5-phospho-beta-D-ribosyl)-5-[(5-phospho-beta-D-ribosylamino)methylideneamino]imidazole-4-carboxamide = 5-[(5-phospho-1-deoxy-D-ribulos-1-ylimino)methylamino]-1-(5-phospho-beta-D-ribosyl)imidazole-4-carboxamide [RHEA:15469]
  Location: Cytoplasm
  Evidence for the pathway: by sequence model
Step 5 of 9: Imidazole glycerol phosphate synthase subunit HisF, gene hisF (AAur_1832), UniProt A1R5S1, EC 4.3.2.10
  5-[(5-phospho-1-deoxy-D-ribulos-1-ylimino)methylamino]-1-(5-phospho-beta-D-ribosyl)imidazole-4-carboxamide + L-glutamine = D-erythro-1-(imidazol-4-yl)glycerol 3-phosphate + 5-amino-1-(5-phospho-beta-D-ribosyl)imidazole-4-carboxamide + L-glutamate + H(+) [RHEA:24793]
  Location: Cytoplasm
  Evidence for the pathway: by sequence model
Step 6 of 9: Imidazoleglycerol-phosphate dehydratase, gene hisB (AAur_1605), UniProt A1R559, EC 4.2.1.19
  D-erythro-1-(imidazol-4-yl)glycerol 3-phosphate = 3-(imidazol-4-yl)-2-oxopropyl phosphate + H2O [RHEA:11040]
  Location: Cytoplasm
  Evidence for the pathway: by sequence model
Step 7 of 9: Histidinol-phosphate aminotransferase, gene hisC (AAur_1604), UniProt A1R558, EC 2.6.1.9
  L-histidinol phosphate + 2-oxoglutarate = 3-(imidazol-4-yl)-2-oxopropyl phosphate + L-glutamate [RHEA:23744]
  Cofactors: pyridoxal 5'-phosphate
  Evidence for the pathway: by sequence model

Pathway: L-histidine biosynthesis (amino-acid biosynthesis) in Paenarthrobacter aurescens (strain TC1).
